Pathway: Secondary metabolite biosynthesis
Organism: Moesziomyces antarcticus (strain T-34) (Yeast) (Pseudozyma antarctica)

Class: Secondary metabolite biosynthesis

Member: Erythritol-mannosyl-transferase 1, gene EMT1, UniProt M9MH90, EC 2.4.1.-
  Function: Glycosyltransferase; part of the gene cluster that mediates the biosynthesis of mannosylerythritol lipids (MELs), surface-active substances that enhance the availability of water-insoluble substrates (Probable) (PubMed:20564650, PubMed:31923270). Depending on the number of acetyl groups, mannosylerythritol lipids can be differentiated into MEL A (fully acetylated), MEL B and MEL C (monoacetylated at R-6 and R-4, respectively), and the fully deacetylated MEL D (By similarity). The first step in the pathway is the generation of mannosylerythritol by the glycosyltransferase EMT1 which catalyzes the transfer of GDP-mannose to the C-4 atom of meso-erythritol (PubMed:20564650). This reaction has to be stereospecific, since only mannosyl-D-erythritol is generated (Probable). The produced disaccharide is subsequently acylated with fatty acids of various lengths by the acyltransferases MAC1 and MAC2 at positions C-2 and C-3, repectively (Probable). The existence of MEL derivatives which carry an acetyl group at C-2 implies that at least MAC1 also accepts acetyl-CoA as a donor (Probable). The final step of MEL biosynthesis is the acetylation of the fully acylated mannosylerythritol lipids catalyzed by the acetyl-CoA-dependent acetyltransferase MAT1 (Probable). MAT1 displays a relaxed regioselectivity and is able to transfer acetylgroups to both positions C-4 and C-6 of the mannosyl moiety (Probable).
  Evidence for the pathway: experimental (PMID:31923270)
Member: Acyl-CoA-dependent acyltransferase MAC1, gene MAC1, UniProt M9LYJ5, EC 2.-.-.-
  Function: Acyl-CoA-dependent acyltransferase; part of the gene cluster that mediates the biosynthesis of mannosylerythritol lipids (MELs), surface-active substances that enhance the availability of water-insoluble substrates (Probable) (PubMed:20564650, PubMed:31923270). Depending on the number of acetyl groups, mannosylerythritol lipids can be differentiated into MEL A (fully acetylated), MEL B and MEL C (monoacetylated at R-6 and R-4, respectively), and the fully deacetylated MEL D (By similarity). The first step in the pathway is the generation of mannosylerythritol by the glycosyltransferase EMT1 which catalyzes the transfer of GDP-mannose to the C-4 atom of meso-erythritol (Probable). This reaction has to be stereospecific, since only mannosyl-D-erythritol is generated (Probable). The produced disaccharide is subsequently acylated with fatty acids of various lengths by the acyltransferases MAC1 and MAC2 at positions C-2 and C-3, repectively (Probable). The existence of MEL derivatives which carry an acetyl group at C-2 implies that at least MAC1 also accepts acetyl-CoA as a donor (Probable). The final step of MEL biosynthesis is the acetylation of the fully acylated mannosylerythritol lipids catalyzed by the acetyl-CoA-dependent acetyltransferase MAT1 (Probable). MAT1 displays a relaxed regioselectivity and is able to transfer acetylgroups to both positions C-4 and C-6 of the mannosyl moiety (Probable).
  Evidence for the pathway: curator inference (PMID:31923270)
Member: Acyl-CoA-dependent acyltransferase MAC2, gene MAC2, UniProt M9MF51, EC 2.-.-.-
  Function: Acyl-CoA-dependent acyltransferase; part of the gene cluster that mediates the biosynthesis of mannosylerythritol lipids (MELs), surface-active substances that enhance the availability of water-insoluble substrates (Probable) (PubMed:20564650, PubMed:31923270). Depending on the number of acetyl groups, mannosylerythritol lipids can be differentiated into MEL A (fully acetylated), MEL B and MEL C (monoacetylated at R-6 and R-4, respectively), and the fully deacetylated MEL D (By similarity). The first step in the pathway is the generation of mannosylerythritol by the glycosyltransferase EMT1 which catalyzes the transfer of GDP-mannose to the C-4 atom of meso-erythritol (Probable). This reaction has to be stereospecific, since only mannosyl-D-erythritol is generated (Probable). The produced disaccharide is subsequently acylated with fatty acids of various lengths by the acyltransferases MAC1 and MAC2 at positions C-2 and C-3, repectively (Probable). The existence of MEL derivatives which carry an acetyl group at C-2 implies that at least MAC1 also accepts acetyl-CoA as a donor (Probable). The final step of MEL biosynthesis is the acetylation of the fully acylated mannosylerythritol lipids catalyzed by the acetyl-CoA-dependent acetyltransferase MAT1 (Probable). MAT1 displays a relaxed regioselectivity and is able to transfer acetylgroups to both positions C-4 and C-6 of the mannosyl moiety (Probable).
  Evidence for the pathway: curator inference (PMID:31923270)
Member: Acetyltransferase MAT1, gene MAT1, UniProt M9LRQ6, EC 2.3.1.-
  Function: Acyl-CoA-dependent acyltransferase; part of the gene cluster that mediates the biosynthesis of mannosylerythritol lipids (MELs), surface-active substances that enhance the availability of water-insoluble substrates (Probable) (PubMed:20564650, PubMed:31923270). Depending on the number of acetyl groups, mannosylerythritol lipids can be differentiated into MEL A (fully acetylated), MEL B and MEL C (monoacetylated at R-6 and R-4, respectively), and the fully deacetylated MEL D (By similarity). The first step in the pathway is the generation of mannosylerythritol by the glycosyltransferase EMT1 which catalyzes the transfer of GDP-mannose to the C-4 atom of meso-erythritol (Probable). This reaction has to be stereospecific, since only mannosyl-D-erythritol is generated (Probable). The produced disaccharide is subsequently acylated with fatty acids of various lengths by the acyltransferases MAC1 and MAC2 at positions C-2 and C-3, repectively (Probable). The existence of MEL derivatives which carry an acetyl group at C-2 implies that at least MAC1 also accepts acetyl-CoA as a donor (Probable). The final step of MEL biosynthesis is the acetylation of the fully acylated mannosylerythritol lipids catalyzed by the acetyl-CoA-dependent acetyltransferase MAT1 (Probable). MAT1 displays a relaxed regioselectivity and is able to transfer acetylgroups to both positions C-4 and C-6 of the mannosyl moiety (Probable).
  Evidence for the pathway: curator inference (PMID:31923270)
